GADD45G: pathway-derived functional interactions
Reactome functional interaction network. Organism: Homo sapiens.

GADD45G acts on [activation] MAP2K3, MAP2K6.
GADD45G inhibits (-) [inhibition] CDC25C.
GADD45G is acted on by [catalysis] TP53, TP63, TP73.
GADD45G is acted on by [expression control] RAD21.
GADD45G is functionally linked, without direction, to [same complex, shared input] GTSE1, MAP3K4.